Oleocanthal, an Antioxidant Phenolic Compound in Extra Virgin Olive Oil (EVOO): A Comprehensive Systematic Review of Its Potential in Inflammation and Cancer
Oleocanthal, an Antioxidant Phenolic Compound in Extra Virgin Olive Oil (EVOO): A Comprehensive Systematic Review of Its Potential in Inflammation and Cancer. María González-Rodríguez, et al. Antioxidants (Basel). 2023 Dec;12(12). PMC10741130, F6

Schematic representation of the inhibition of OC in the HGF/c-Met signaling pathway

Text mining of the figure suggests these Homo sapiens genes: HGF, TSC1, TSC2, BAD, CASP9, MDM2, CDH1, CCND1, EIF4E
